Class: enzyme

Ligands:
1. etomoxir (inhibitor, inhibition; pIC50 5.7; rat; PMID 21504156)
2. teglicar (inhibitor, inhibition; pIC50 6.0; rat)

Target: carnitine palmitoyltransferase 1A
Family: Carnitine palmitoyltransferases
Genes: human CPT1A; mouse Cpt1a; rat Cpt1a